# MalR regulon

Organism: Bacillus halodurans C-125
Source: RegPrecise 3
Regulator type: Transcription factor
Regulation mode: activator
Size: 1 genes in 1 operons
Method: comparative genomics reconstruction; positions are relative to the first gene's start codon

Regulated operons:
- yflS. Sites: TTGCTCTTTTA-(6)-CTACTTTTTTT at -63 (score 7.4); CTACTTTTTTT-(6)-TTAGGTTAATC at -46 (score 7.7). Genes: yflS (BH3327): Putative malate transporter.

Biological process: Malate utilization
Effector: MalK, sensor histidine kinase (malate)
Regulator family: CitB
Regulog: MalR - Bacillales
